# 5'-S-Methyl-5'-thioinosine
KEGG compound C19787
Also called: 5'-Deoxy-5'-methylthioinosine; S-Methyl-5'-thioinosine

Properties:
- Formula: C11H14N4O4S
- Exact mass: 298.0736
- Mol weight: 298.32

Reactions:
- 5'-Methylthioadenosine + H2O <=> 5'-S-Methyl-5'-thioinosine + Ammonia (R09660, EC 3.5.4.31)
- 5'-S-Methyl-5'-thioinosine + Orthophosphate <=> Hypoxanthine + S-Methyl-5-thio-D-ribose 1-phosphate (R09668, EC 2.4.2.44)

Pathways:
- Cysteine and methionine metabolism (map00270)
- Metabolic pathways (map01100)

Cross-references:
- CAS: 17298-58-7
- PubChem: 135626254
